Tyrp1 (MGI:MGI:98881)
Organism: Mus musculus
Type: Gene Ontology causal activity model

Annotated activities:
- Tyrp1 has identical protein binding; input Tyrp1 [physical interaction: PMID 9918801]
- Tyrp1 acts causally upstream of or within pigmentation [mutant phenotype: PMID 13880466, PMID 17247639, PMID 2379821]
- Tyrp1 acts causally upstream of or within melanosome organization [mutant phenotype: PMID 9548375]
- Tyrp1 acts causally upstream of or within melanocyte differentiation [mutant phenotype: PMID 2379821]
- Tyrp1 acts causally upstream of or within melanin biosynthetic process [mutant phenotype: PMID 7665913]
- Tyrp1 acts causally upstream of or within melanin metabolic process [mutant phenotype: PMID 9548375]
- Tyrp1 has protein binding; input Tyr [physical interaction: PMID 9918801]
Other statements:
- Tyrp1 (located in melanosome) [direct assay: PMID 22275436]
- Tyrp1 (located in melanosome) [direct assay: PMID 27390154]